Pathway figure: Response of the proteasome-chaperone network differs between the brain and periphery
Paper: Divergent tissue and sex effects of rapamycin on the proteasome-chaperone network of old mice. Karl A. Rodriguez, et al. Front Mol Neurosci. 2014;7:83. PMC4220119, Figure 12

Caption: Response of the proteasome-chaperone network differs between the brain and periphery. (A) Rapamycin treatment may stimulate AKT in the brain, increasing proteasome-related chaperones through rp-S6 top-dependent translation and a non-cannonical stress response pathway (red-dashed arrows) ultimately increasing proteasome activity in the female brain. (B) In contrast, visceral fat shows a suppression of the mTOR network, reduction of the HSF1 chaperone response, and a decrease in proteasome activity.
